Complex: PPIA-PPP3CA-PPP3R1 complex
Species: Homo sapiens
Database: CORUM
Description: PPIA-Cicliosporin A (CsA) inhibit the calcium-dependent dephosphorylation of the transcription factor nuclear factor of activated T cell (NFAT) by calcineurin (PPP3CA-PPP3R1), thus blocking T cell receptor-mediated cytokine transcription and T-cell activation.
Synonyms: Cyclophilin A-calcineurin complex
Functions: negative regulation of DNA-templated transcription; negative regulation of T cell activation
Drugs: Using protein binding experiments, it was shown that ciclosporin activates the formation of the PPIA-PPP3CA-PPP3R1 complex (PMID: 1715244).
Cell line: in vitro
Purification: x-ray crystallography
Reference: PMID 12218175

Subunits (3):
- PPIA (peptidylprolyl isomerase A): Peptidyl-prolyl cis-trans isomerase A
- PPP3CA (protein phosphatase 3 catalytic subunit alpha): Protein phosphatase 3 catalytic subunit alpha
- PPP3R1 (protein phosphatase 3 regulatory subunit B, alpha): Calcineurin subunit B type 1
